Candidate Homo sapiens genes, from OCR of the figure and alias matching: SMAD5, SMAD4, HK1, MYC, RUNX2, ID1, ID2, ID3

Caption: Smad5 Signal Path Diagram. 1. Canonical Smad5 signaling: BMP binds to BMPRI and BMPRII, and activated BMPRI recruits and phosphorylates Smad5. Phosphorylated Smad5s then bind to Smad4, forming a trimeric complex that moves into the nucleus. The Smad5-MH1 complex activates transcription by binding directly to GC-BRE and SBE motifs in target gene promoters. 2. Non-canonical Smad5 signaling: When intracellular pH (pHi) increases, unphosphorylated Smad5 accumulates in the cytoplasm. The alkaline pHi enhances Smad5 binding to HK1 (hexokinase 1), which boosts glycolysis. 3. Lateral TGFβ signaling: When BMPRII is defective, TGF-β binds to TβRII, leading to the phosphorylation of TβRI. This phosphorylation can then laterally induce to mediate the phosphorylation of the type I receptor in the BMP signaling pathway, regulating downstream Smad5 activation
Paper: Exploring Smad5: a review to pave the way for a deeper understanding of the pathobiology of common respiratory diseases. Zeqiang Lin, et al. Mol Med. 2024;30(NA). PMC11585160, F2
Pathway figure: Smad5 Signal Path Diagram
